MNXR199340: lipid IVA 3-deoxy-D-manno-octulosonic acid transferase

Reaction: CMP (MNXM1103302) + an alpha-Kdo-(2->6)-[lipid IVA] (MNXM1562939) + 3 H(+) (MNXM1) = CMP-3-deoxy-alpha-D-manno-octulosonic acid (MNXM1364524) + a lipid IVA (MNXM1562960)
Mass and charge balanced.
EC numbers: 2.4.99.12 (lipid IVA 3-deoxy-D-manno-octulosonic acid transferase)

The same reaction in each source database:
- MetaCyc RXN-22486: CMP-3-deoxy-beta-D-manno-octulosonate + a lipid IVA => an alpha-Kdo-(2->6)-[lipid IVA] + CMP + H+
